ANAPC16 (Homo sapiens): relations recorded in Comparative Toxicogenomics Database
Gene-to-gene relations here were derived automatically, often by joining two papers through a shared chemical. They need not mean that one gene acts on the other.

ANAPC16 has its expression controlled by NOG [PMID 27188386].
ANAPC16 has its state changed by OGA.
ANAPC16 is affected by 17beta-estradiol [PMID 23019147]; Arsenic [PMID 21291286]; Lactic Acid [PMID 30851411]; N-methyl-4-phenylpyridinium [PMID 24810058]; benzo[a]pyrene [PMID 27901495]; bisphenol A [PMID 31601247]; cadmium atom [PMID 35301059]; copper(II) sulfate [PMID 19549813]; cyclosporin A [PMID 27989131]; dicrotophos [PMID 28302478]; dorsomorphin [PMID 27188386]; doxorubicin [PMID 29803840]; enzyme inhibitor [PMID 23301498]; formaldehyde [PMID 23649840]; fulvestrant [PMID 31601247]; naphthoquinone [PMID 23811387]; paracetamol [PMID 22230336, 33387578]; sunitinib [PMID 31533062]; tunicamycin [PMID 29453283]; valproic acid [PMID 23179753, 24935251, 25192806, 25979313, 26272509, 27188386 and 1 more].